Pathway: glycogen biosynthesis
Organism: Burkholderia ambifaria (strain ATCC BAA-244 / DSM 16087 / CCUG 44356 / LMG 19182 / AMMD) (Burkholderia cepacia (strain AMMD))

Class: Glycan biosynthesis

Member: 1,4-alpha-glucan branching enzyme GlgB, gene glgB (Bamb_5592), UniProt Q0B3Y4, EC 2.4.1.18
  Transfers a segment of a (1->4)-alpha-D-glucan chain to a primary hydroxy group in a similar glucan chain.
  Function: Catalyzes the formation of the alpha-1,6-glucosidic linkages in glycogen by scission of a 1,4-alpha-linked oligosaccharide from growing alpha-1,4-glucan chains and the subsequent attachment of the oligosaccharide to the alpha-1,6 position.
  Evidence for the pathway: by sequence model
